Organism: Methylococcus capsulatus (strain ATCC 33009 / NCIMB 11132 / Bath)

Sub-pathway: L-leucine from 3-methyl-2-oxobutanoate
Step 1 of 4: 2-isopropylmalate synthase, gene leuA (MCA2275), UniProt Q605K7, EC 2.3.3.13
  3-methyl-2-oxobutanoate + acetyl-CoA + H2O = (2S)-2-isopropylmalate + CoA + H(+) [RHEA:21524]
  Cofactors: Mn(2+)
  Location: Cytoplasm
  Function: Catalyzes the condensation of the acetyl group of acetyl-CoA with 3-methyl-2-oxobutanoate (2-ketoisovalerate) to form 3-carboxy-3-hydroxy-4-methylpentanoate (2-isopropylmalate).
  Evidence for the pathway: by sequence model
Step 2 of 4: 3-isopropylmalate dehydratase large subunit, gene leuC (MCA2065), UniProt Q606F2, EC 4.2.1.33
  (2R,3S)-3-isopropylmalate = (2S)-2-isopropylmalate [RHEA:32287]
  Cofactors: [4Fe-4S] cluster
  Evidence for the pathway: by sequence model
Step 2 of 4: 3-isopropylmalate dehydratase small subunit, gene leuD (MCA2064), UniProt Q606F3, EC 4.2.1.33
  (2R,3S)-3-isopropylmalate = (2S)-2-isopropylmalate [RHEA:32287]
  Evidence for the pathway: by sequence model
Step 3 of 4: 3-isopropylmalate dehydrogenase, gene leuB (MCA2063), UniProt Q606F4, EC 1.1.1.85
  (2R,3S)-3-isopropylmalate + NAD(+) = 4-methyl-2-oxopentanoate + CO2 + NADH [RHEA:32271]
  Cofactors: Mg(2+), Mn(2+)
  Location: Cytoplasm
  Function: Catalyzes the oxidation of 3-carboxy-2-hydroxy-4-methylpentanoate (3-isopropylmalate) to 3-carboxy-4-methyl-2-oxopentanoate. The product decarboxylates to 4-methyl-2 oxopentanoate.
  Evidence for the pathway: by sequence model

Pathway: L-leucine biosynthesis (amino-acid biosynthesis) in Methylococcus capsulatus (strain ATCC 33009 / NCIMB 11132 / Bath).
